# cell division cycle and apoptosis regulator protein 1
KEGG ortholog K25827
Symbol: CCAR1

[Functional classification]
KEGG Orthology (KO) > Brite Hierarchies > Protein families: genetic information processing > Transcription machinery
Transcription machinery > Eukaryotic type > RNA polymerase II system > Coactivators > Others

[Genes in model organisms]
Homo sapiens (human): CCAR1
Mus musculus (house mouse): Ccar1
Arabidopsis thaliana (thale cress): emb1579
Rattus norvegicus (rat): Ccar1
Danio rerio (zebrafish): ccar1
Oryza sativa japonica (Japanese rice): 4341311

[Cross-references]
GO: 0030374

[References]
Rishi AK et al. Identification and characterization of a cell cycle and apoptosis regulatory protein-1 as a novel mediator of apoptosis signaling by retinoid CD437. J Biol Chem 278:33422-35 (2003) doi:10.1074/jbc.M303173200
